Regulon: ModE regulon
Species: Escherichia coli K-12 MG1655
Database: RegulonDB 14.5
Description: The transcription factor ModE, for "Molybdenum," is the principal regulator that controls the transcription of operons involved in the transport of molybdenum and synthesis of molybdoenzymes and molybdate-related functions, among others . The regulatory effect of ModE is induced when E. coli is grown under anaerobic growth conditions and when the physiological inducer, molybdenum, binds to ModE and promotes the dimerization of the ModE-Mo complex . The ModE dimer binds two molecules of molybdenum with a Kd of 0.8 mM. Tungsten can act as a substitute for Mo in ModE binding to the modABCD promoter in vitro, but the complex may be biologically inactive . The binding targets for ModE consist of inverted repeat sequences that possess conserved motifs; each monomer binds to one of these conserved sequences .
Encoded by: modE
Also called: ModR; ChlD; ModE-MoO42-; ModE
Active forms: DNA-binding transcriptional dual regulator ModE-molybdate
Effectors that activate it: molybdate
Regulator type: transcription factor
Targets: 46 genes (31 activated, 15 repressed, 0 both)
Sequences: binding site in capitals, flanks in lower case

Regulated transcription units and genes:
- deoCABD (promoter deoCp2, sigma70): deoC, deoxyribose-phosphate aldolase; deoA, thymidine phosphorylase; deoB, phosphopentomutase; deoD, purine nucleoside phosphorylase
    repressor when bound to molybdate, site ttccttaattGTGATGTGTATCGAAGTGTGTTGCggagtagatg at -35.0 from the transcription start; strong evidence (a person inferred or reviewed a computer inference of sequence function based on similarity to a consensus sequence.; binding of purified proteins; gene expression analysis). PMID 16205910
- napFDAGHBC-ccmABCDEFGH (promoter napFp1, sigma70): napF, ferredoxin-type protein; napD, NapA signal peptide-binding chaperone NapD; napA, periplasmic nitrate reductase subunit NapA; napG, ferredoxin-type protein NapG; napH, ferredoxin-type protein NapH; napB, periplasmic nitrate reductase cytochrome c550 protein; napC, menaquinol—cytochrome c reductase NapC; ccmA, cytochrome c maturation protein A; ccmB, cytochrome c maturation protein B; ccmC, cytochrome c maturation protein C; ccmD, cytochrome c maturation protein D; ccmE, periplasmic heme chaperone; ccmF, holocytochrome c synthase CcmF component; ccmG, thiol:disulfide oxidoreductase CcmG; ccmH, holocytochrome c synthase CcmH component
    activator when bound to molybdate, site gtgaatcaatCGCTATATAAATATATTTATAACCatttgaaatg at -133.5 from the transcription start; confirmed evidence (a person inferred or reviewed a computer inference of sequence function based on similarity to a consensus sequence.; binding of purified proteins; site mutation; gene expression analysis). PMID 12029041, 13129959
- napFDAGHBC-ccmABCDEFGH (promoter napFp2, sigma70): napF, ferredoxin-type protein; napD, NapA signal peptide-binding chaperone NapD; napA, periplasmic nitrate reductase subunit NapA; napG, ferredoxin-type protein NapG; napH, ferredoxin-type protein NapH; napB, periplasmic nitrate reductase cytochrome c550 protein; napC, menaquinol—cytochrome c reductase NapC; ccmA, cytochrome c maturation protein A; ccmB, cytochrome c maturation protein B; ccmC, cytochrome c maturation protein C; ccmD, cytochrome c maturation protein D; ccmE, periplasmic heme chaperone; ccmF, holocytochrome c synthase CcmF component; ccmG, thiol:disulfide oxidoreductase CcmG; ccmH, holocytochrome c synthase CcmH component
    activator when bound to molybdate, site gtgaatcaatCGCTATATAAATATATTTATAACCatttgaaatg at -130.5 from the transcription start; confirmed evidence (a person inferred or reviewed a computer inference of sequence function based on similarity to a consensus sequence.; binding of purified proteins; site mutation; gene expression analysis). PMID 13129959, 12029041
- modABC (promoter modAp2, sigma70): modA, molybdate ABC transporter periplasmic binding protein; modB, molybdate ABC transporter membrane subunit; modC, molybdate ABC transporter ATP binding subunit
    repressor when bound to molybdate, site ccgagttagtCGTTATATTGTCGCCTACATAACGttacattaag at -4.5 from the transcription start; confirmed evidence (binding of purified proteins; site mutation; gene expression analysis). PMID 10446207
- narXL (promoter narXp, sigma70): narX, sensor histidine kinase NarX; narL, DNA-binding transcriptional dual regulator NarL
    activator when bound to molybdate, site cgtttcgatgTCTGCCACCTTAGTGTCTGTAGCTaaaggcaatt at -141.5 from the transcription start; strong evidence (a person inferred or reviewed a computer inference of sequence function based on similarity to a consensus sequence.; binding of purified proteins; gene expression analysis). PMID 10206709
- oppABCDF (promoter oppAp, sigma28): oppA, oligopeptide ABC transporter periplasmic binding protein; oppB, murein tripeptide ABC transporter / oligopeptide ABC transporter inner membrane subunit OppB; oppC, murein tripeptide ABC transporter / oligopeptide ABC transporter inner membrane subunit OppC; oppD, murein tripeptide ABC transporter / oligopeptide ABC transporter ATP binding subunit OppD; oppF, murein tripeptide ABC transporter / oligopeptide ABC transporter ATP binding subunit OppF
    repressor when bound to molybdate; weak evidence (gene expression analysis). PMID 16205910
- hycABCDEFGHI (promoter hycAp, sigma54): hycA, regulator of the transcriptional regulator FhlA; hycB, hydrogenase 3 [Fe-S] protein HycB; hycC, hydrogenase 3 membrane subunit HycC; hycD, hydrogenase 3 membrane subunit HycD; hycE, hydrogenase 3 large subunit; hycF, hydrogenase 3 [Fe-S] protein HycF; hycG, hydrogenase 3 [Fe-S] protein HycG; hycH, formate hydrogenlyase assembly protein; hycI, hydrogenase 3 maturation protease
    activator when bound to molybdate, site cccgttggcaGAGGGTTATTTCGTGCATATCGCCtcccattaac at -192.0 from the transcription start; strong evidence (binding of purified proteins; gene expression analysis). PMID 10206709
- dmsABC (promoter dmsAp2): dmsA, dimethyl sulfoxide reductase subunit A; dmsB, dimethyl sulfoxide reductase subunit B; dmsC, dimethyl sulfoxide reductase subunit C
    repressor when bound to molybdate, site ttcaaattatTCGATGTATACAAGCCTATATAGCgaactgctat at -5.0 from the transcription start; confirmed evidence (a person inferred or reviewed a computer inference of sequence function based on similarity to a consensus sequence.; binding of purified proteins; site mutation; gene expression analysis). PMID 9466267
- moaABCDE (promoter moaAp2): moaA, GTP 3',8'-cyclase; moaB, protein MoaB; moaC, cyclic pyranopterin monophosphate synthase; moaD, molybdopterin synthase sulfur carrier subunit; moaE, molybdopterin synthase catalytic subunit
    activator when bound to molybdate, site acgatcatgaCGCTATATACATGATTACATAGCGaaagtgtgga at -57.5 from the transcription start; strong evidence (binding of purified proteins; gene expression analysis). PMID 9044285
